A KEGG ortholog group

This ortholog is mitochondrial import receptor subunit TOM5, plant.
KEGG ortholog K28405
Symbol: TOM5

[Genes in model organisms]
* Arabidopsis thaliana (thale cress): TOM5
* Oryza sativa japonica (Japanese rice): 9271278
